MNXR152695: 4-methyl-2-oxopentanoate:[dihydrolipoyllysine-residue (2-methylpropanoyl)transferase] lipoyllysine 2-oxidoreductase (decarboxylating, acceptor-2-methylpropanoylating)

Reaction: (R)-lipoamide + 4-methyl-2-oxopentanoate = CO2 + [Dihydrolipoyllysine-residue (2-methylpropanoyl)transferase] S-(3-methylbutanoyl)dihydrolipoyllysine
Not balanced or not checked.
Compounds:
- (R)-lipoamide (MNXM1024; chebi:83094), C8H15NOS2, charge 0, SMILES NC(=O)CCCC[C@@H]1CCSS1
- 4-methyl-2-oxopentanoate (MNXM404; chebi:17865), C6H9O3, charge -1, SMILES CC(C)CC(=O)C(=O)[O-]
- CO2 (MNXM13; chebi:16526), CO2, charge 0, SMILES O=C=O
- [Dihydrolipoyllysine-residue (2-methylpropanoyl)transferase] S-(3-methylbutanoyl)dihydrolipoyllysine (MNXM730790; chebi:80221), C13H24NO2S2*, charge 0, SMILES [*]NC(=O)CCCCC(S)CCSC(=O)CC(C)C
EC numbers: 1.2.4.4 (3-methyl-2-oxobutanoate dehydrogenase (2-methylpropanoyl-transferring))

The same reaction in each source database:
- ModelSEED rxn06031 (4-methyl-2-oxopentanoate:[dihydrolipoyllysine-residue (2-methylpropanoyl)transferase] lipoyllysine 2-oxidoreductase (decarboxylating, acceptor-2-methylpropanoylating); (2-methylpropanoyl)transferase] lipoyllysine 2-oxidoreductase; (decarboxylating, acceptor-2-methylpropanoylating); 4-methyl-2-oxopentanoate:[dihydrolipoyllysine-residue; R01702): 4MOP + Lipoamide = CO2 + S-(3-Methylbutanoyl)-dihydrolipoamide-E
